MNXR156246: CDP-ethanolamine: diacylglycerol ethanolamine phosphotransferase (14:0/18:3(6Z,9Z,12Z))

Reaction: 1,2-Diacyl-sn-glycerol(14:0/18:3(6Z,9Z,12Z)) + CDP-ethanolamine = Phosphatidylethanolamine(14:0/18:3(6Z,9Z,12Z)) + CMP
Not balanced or not checked.

The same reaction in each source database:
- BiGG ETHAPT_MYRS_GLNA_c (CDP-ethanolamine: diacylglycerol ethanolamine phosphotransferase (14:0/18:3(6Z,9Z,12Z))): CMP C9H12N3O8P + H+ + Phosphatidylethanolamine(14:0/18:3(6Z,9Z,12Z)) = CDPethanolamine C11H19N4O11P2 + 1,2-Diacyl-sn-glycerol(14:0/18:3(6Z,9Z,12Z))
